# fzy (fizzy)

Organism: Drosophila melanogaster
Source: UbiBrowser, known E3 ligase substrates

E3 family: CDC20

Substrates (2):
- CycB (Cyclin B): PMID 22199232
- geminin (geminin): PMID 22199232
